Summary of folate metabolic pathway
Association of polymorphisms in DNMT1, DNMT3A, DNMT3B, MTHFR and MTRR genes with global DNA methylation levels and prognosis of autoimmune thyroid disease. Y Arakawa, et al. Clin Exp Immunol. 2012 Nov;170(2):194-201. PMC3482366, F1

Summary of folate metabolic pathway. MTHFR: 5,10-methylenetetrahydrofolate reductase; MTR: methionine synthase; MTRR: methionine synthase reductase; THF: tetrahydrofolate; Met: methionine; 5,10-CH2-THF: 5,10-methylene-THF; 5-CH3-THF: 5-methyltetrahydrofolate; SAM: S-adenosylmethionine; Hcy: homocystein; SAH: S-adenosylhomocysteine.

Automatic matches of the figure's words to Homo sapiens gene names (unchecked): DNMT1, DNMT3A, DNMT3B, MTR, MTRR, MTHFR
